# CD163L1
Organism: Homo sapiens
Identifier: Q9NR16
Protein name: Scavenger receptor cysteine-rich type 1 protein M160

Regulation collected from pathway and interaction resources:
FOXP3 (Forkhead box protein P3) regulates transcription of CD163L1 [HTRIdb; PMID 20554955]

Intercellular roles and location: cell surface, extracellular, intracellular, plasma membrane, plasma membrane transmembrane, receptor, secreted, transmembrane